RPS19: pathway-derived functional interactions
Reactome functional interaction network. Organism: Homo sapiens.

- RPS19 acts on [catalysis, same complex, shared input] EEF1A1, EIF2S1, EIF2S2, EIF2S3.
- RPS19 acts on and is acted on by [catalysis, same complex, shared input] FAU, RPL10, RPL10A, RPL11, RPL12, RPL13, RPL13A, RPL14, RPL15, RPL17, RPL18, RPL18A, RPL19, RPL21, RPL22, RPL23, RPL23A, RPL24, RPL26, RPL27, RPL27A, RPL28, RPL29, RPL3, RPL30, RPL31, RPL32, RPL34, RPL35, RPL35A, RPL36, RPL36A, RPL37, RPL37A, RPL38, RPL39, RPL4, RPL41, RPL5, RPL6, RPL7, RPL7A, RPL8, RPL9, RPLP0, RPLP1, RPLP2, RPS10, RPS11, RPS12, RPS13, RPS14, RPS15, RPS15A, RPS16, RPS17, RPS18, RPS2, RPS20, RPS21, RPS23, RPS24, RPS25, RPS26, RPS27, RPS27A, RPS28, RPS29, RPS3, RPS3A, RPS4X, RPS4Y1, RPS5, RPS6, RPS7, RPS8, RPS9, RPSA, UBA52.
- RPS19 is acted on by [activation, same complex, shared input] CSNK1D, CSNK1E.
- RPS19 is acted on by [activation, shared input] EIF5.
- RPS19 is acted on by [activation] BUD23, DNAJC3, GRSF1.
- RPS19 is acted on by [catalysis, same complex, shared input] NOB1, SECISBP2.
- RPS19 is acted on by [catalysis] SEC11A, SEC11C, SPCS1, SPCS2, SPCS3.
- RPS19 is functionally linked, without direction, to [same complex, shared input] CASC3, DDOST, EEFSEC, EIF1AX, EIF3A, EIF3B, EIF3C, EIF3D, EIF3E, EIF3F, EIF3G, EIF3H, EIF3I, EIF3J, EIF3K, EIF3L, EIF3M, EIF4A1, EIF4A2, EIF4A3, EIF4B, EIF4E, EIF4G1, EIF4H, EIF5B, ETF1, GSPT1, GSPT2, IMPACT, MAGOH, MAGOHB, NCBP1, NCBP2, PABPC1, PPP2CA, PPP2R1A, PPP2R2A, RBM8A, RNPS1, RPN1, RPN2, SEC61B, SEC61G, SMG1, SMG5, SMG6, SMG7, SMG8, SMG9, SRP14, SRP19, SRP54, SRP68, SRP72, SRP9, SRPRA, SRPRB, SSR1, SSR2, SSR3, SSR4, TRAM1, UPF1, UPF2, UPF3A, UPF3B.
- RPS19 is functionally linked, without direction, to [same complex] BYSL, EIF2AK4, GCN1, LTV1, PNO1, RIOK1, RIOK2, RPP14, RPP21, RPP25, RPP30, RPP38, RPP40, TSR1.
- RPS19 is functionally linked, without direction, to [shared input] DCP1A, EEF2, PNRC2, RIOK3.